# SFSWAP
Organism: Homo sapiens
Identifier: Q12872
Protein name: Splicing factor, suppressor of white-apricot homolog

Regulation collected from pathway and interaction resources:
ATM (Serine-protein kinase ATM) acts on SFSWAP [NetworKIN, SPIKE; PMID 17570479, 17525332]
ATR (Serine/threonine-protein kinase ATR) acts on SFSWAP [SPIKE; PMID 18077418]
AR (Androgen receptor) regulates transcription of SFSWAP [HTRIdb; PMID 20610535]
Binding partners, no direction known: CFAP20 [HINT, IntAct; PMID 33961781, 34133714]; RNPS1 [HINT, IntAct, SPIKE; PMID 17353931, 33961781, 17145710]

Intercellular roles and location: intracellular